Pathway figure: An integrated picture for gene network of interactions between soybean and race1 of Phytophthora sojae
Paper: Molecular response to the pathogen Phytophthora sojae among ten soybean near isogenic lines revealed by comparative transcriptomics. Feng Lin, et al. BMC Genomics. 2014;15:18-18. PMC3893405, Figure 6
Candidate Homo sapiens genes, from OCR of the figure and alias matching: BAK1, MAPK3, EBF1, MAPK9, MAPK12, SH2B2, MAPK8, MAPK1, MAPK10, MAPK11, MAPK14, MAPK13

Caption: An integrated picture for gene network of interactions between soybean and race1 of Phytophthora sojae. A: Incompatible interaction. B: Compatible interaction. Red = up-regulation of a pathway. Purple = down-regulation of a pathway. Grey = no significant change in pathway. Yellow = up-regulation of genes. Blue = down-regulation of genes. Dotted lines indicate interactions of pathways inferred from Arabidopsis studies.
